Possible Homo sapiens genes, matched automatically to the figure's text: GDNF, NGF, GER, EGFR, JAK2, RET, MTOR, STAT3, ICAM1

Caption: Neurotransmitters signalling pathways in cancer. Cancer neuro-immune communication is through the release of neurotransmitters using different signalling kinases which promote cancer progression via metastasis. Perineural invasion mediate cancer metastasis through the release of the NGF and GDNF via the activation of different signaling pathway. Ach, acetylcholine; β2-AR, β2-adrenergic receptor;cAMP, cyclic adenosine monophosphate; DA, dopamine; DR, dopamine receptor; EGFR, epidermal growth factor receptor;EMT,epithelial–mesenchymal transition; ERK1/2, extracellular signal-regulated kinase;FAK, focal adhesion kinase; GABA, gamma-aminobutyric acid; GABAB,gamma-aminobutyric acid receptorB;GDNF, glial cell line-derived neurotrophic factor; GFRα, glial cell line-derived neurotrophic factor receptor 1;ICAM-1, intercellular adhesion molecule-1; JAK2,janus kinase 2;MEK, MAPK/ERK kinase;mTOR, mammalian/mechanistic target of rapamycin;MMP, matrix metallopeptidase;MAPK,mitogen-activated protein kinases;RAF, mitogen activated protein kinase;RAS, mitogen activated protein kinase;mAChRs, muscarinic acetylcholine receptors;NK-1R, neurokinin-1 receptor; NGF, nerve growth factor;nAChR, nicotinic acetylcholine receptor;NE, norepinephrine;NF-kB, nuclear factor-kappa B;PLC, phospholipase C; PI3K, phosphoinositide 3-kinase;PKA, protein kinase A;PKC, protein kinase C;RET, proto-oncogene;AKT, serine/threonine kinase or protein kinase B;STAT3,signal transducer and activator of transcription 3; SP,substance P;TrkA,tropomyosin related kinase A
Paper: Role of the nervous system in cancer metastasis. Nyanbol Kuol, et al. J Exp Clin Cancer Res. 2018;37:5. PMC5769535, Fig. 1
Pathway figure: Neurotransmitters signalling pathways in cancer
